Mitochondrial carrier protein RIM2 (RIM2, YBR192W, UniProt P38127)

Organism: Saccharomyces cerevisiae S288C
Location: Mitochondrion inner membrane; Multi-pass membrane protein (Potential)
General function: Involved in binding

Metabolites:
Uridine 5'-monophosphate; Cytidine triphosphate; Uridine triphosphate; Cytidine monophosphate; hydron

Gene Ontology:
Component: organelle membrane; organelle inner membrane; mitochondrial inner membrane; cell part; membrane
Function: binding
Process: transmembrane transport; establishment of localization; transport

References:
PMID 8346681, PMID 7813418, PMID 17322287